Pathway: iron-sulfur cluster biosynthesis
Organism: Yersinia pestis bv. Antiqua (strain Antiqua)

Class: Cofactor biosynthesis

Member: Cysteine desulfuration protein SufE, gene sufE (YPA_1744), UniProt Q1C762
  Location: Cytoplasm
  Function: Participates in cysteine desulfuration mediated by SufS. Cysteine desulfuration mobilizes sulfur from L-cysteine to yield L-alanine and constitutes an essential step in sulfur metabolism for biosynthesis of a variety of sulfur-containing biomolecules. Functions as a sulfur acceptor for SufS, by mediating the direct transfer of the sulfur atom from the S-sulfanylcysteine of SufS, an intermediate product of cysteine desulfuration process.
  Evidence for the pathway: by sequence model
Member: Cysteine desulfurase, gene sufS (YPA_1745), UniProt Q1C761, EC 2.8.1.7, 4.4.1.16
  (sulfur carrier)-H + L-cysteine = (sulfur carrier)-SH + L-alanine [RHEA:43892]
  L-selenocysteine + AH2 = hydrogenselenide + L-alanine + A + H(+) [RHEA:11632]
  Cofactors: pyridoxal 5'-phosphate
  Location: Cytoplasm
  Function: Cysteine desulfurases mobilize the sulfur from L-cysteine to yield L-alanine, an essential step in sulfur metabolism for biosynthesis of a variety of sulfur-containing biomolecules. Component of the suf operon, which is activated and required under specific conditions such as oxidative stress and iron limitation. Acts as a potent selenocysteine lyase in vitro, that mobilizes selenium from L-selenocysteine. Selenocysteine lyase activity is however unsure in vivo.
  Evidence for the pathway: by sequence model
